EC 5.4.2.2: phosphoglucomutase (alpha-D-glucose-1,6-bisphosphate-dependent) (BRENDA) (part 1 of 5)
Reaction: alpha-D-glucose 1-phosphate = D-glucose 6-phosphate
Class: Isomerases > Intramolecular transferases > Phosphotransferases (phosphomutases)
Synonyms: Phosphohexomutase, PGM, Glucose phosphomutase, Phosphomutase, glucose, Phosphoglucose mutase, EC 2.7.5.1, PGM1, PGM2, phosphomannomutase/phosphoglucomutase, PMM/PGM, SP-1, YMR278w protein, alpha-phosphoglucose mutase, PGM/PMM, phospho-glucomutase, PGM-II, alpha-phosphoglucomutase, PGM-I, PgmA, SpgM, alpha-Pgm, PGM3, phosphoglucomutase/phosphomannomutase, PgmG, phosphoglucomutase, alpha phosphoglucomutase, SSO0207, XanA, cytosolic phosphoglucomutase, cPGM, phosphoglucomutase 1, alpha-phosphoglucomutase 1, phosphoglucomutase1, plastidic phosphoglucomutase, pPGM
BRENDA pathways: UDP-GlcNAc biosynthesis; d-mannose degradation; degradation of hexoses; glycogen biosynthesis; glycogen metabolism; purine metabolism
KEGG pathways: Amino sugar and nucleotide sugar metabolism; Biosynthesis of secondary metabolites; Fructose and mannose metabolism; Galactose metabolism; Glycolysis / Gluconeogenesis; Microbial metabolism in diverse environments; Pentose phosphate pathway; Purine metabolism; Starch and sucrose metabolism; Streptomycin biosynthesis
MetaCyc pathways: 2-deoxy-alpha-D-ribose 1-phosphate degradation; CDP-6-deoxy-D-gulose biosynthesis; CMP-legionaminate biosynthesis I; D-galactose degradation I (Leloir pathway); GDP-alpha-D-glucose biosynthesis; GDP-mannose biosynthesis; UDP-N-acetyl-D-galactosamine biosynthesis II; UDP-N-acetyl-D-glucosamine biosynthesis I; UDP-N-acetyl-D-glucosamine biosynthesis II; UDP-alpha-D-glucose biosynthesis; beta-(1,4)-mannan degradation; beta-1,4-D-mannosyl-N-acetyl-D-glucosamine degradation; chitin biosynthesis; chitin derivatives degradation; dTDP-beta-L-rhamnose biosynthesis; glucose and glucose-1-phosphate degradation; glucosylglycerol biosynthesis; glycogen biosynthesis I (from ADP-D-Glucose); glycogen biosynthesis III (from alpha-maltose 1-phosphate); glycogen degradation I; glycogen degradation II; peptidoglycan recycling I; purine ribonucleosides degradation; starch biosynthesis; starch degradation III; starch degradation V; streptomycin biosynthesis; sucrose biosynthesis II; sucrose degradation II (sucrose synthase); sucrose degradation IV (sucrose phosphorylase); trehalose degradation V

Protein:
- Entamoeba dispar, Entamoeba histolytica, Pseudomonas aeruginosa, Oryctolagus cuniculus, Bacillus subtilis, Saccharomyces cerevisiae, Cassia corymbosa, Komagataeibacter xylinus, Zea mays, Pisum sativum, Streptococcus iniae, Streptococcus iniae K288, Thermococcus kodakarensis, Rattus norvegicus, Saccharomyces cerevisiae EBY21-8, Aureobasidium pullulans, Aureobasidium pullulans Y68, Bombyx mori, Yersinia pestis, Yersinia pestis KIM5, Stenotrophomonas maltophilia, Acetivibrio thermocellus, Fusarium oxysporum, Fusarium oxysporum F3, Giardia intestinalis, Lacticaseibacillus casei, Arabidopsis thaliana, Arabidopsis thaliana ecotypes Columbia, Landsberg erecta, and Cvi, Methanococcus maripaludis, Saccharina japonica, Oryza sativa, Brucella melitensis, Brucella melitensis M5-90 [Ortner 1997a, Ortner 1997b, Ye 1994, Ray 1990, Percival 1990, Maino 1974a, Maino 1974b, Najjar 1962, Daugherty 1975, Small 1979, Joshi 1982, Rhyu 1985a, Ray 1972b, Kvam 1997, Regni 2000, Naught 2001, Popova 1998a, Popova 1998b, Matasova 1999, Chae 2000, Liu 2004, Buchanan 2005, Rashid 2004, Howard 2006, Csutora 2006]
- further papers [Tiwari 2008, de Jongh 2008, Duan 2008, Staykova 2008, Felek 2010, Liaw 2010, Wang 2010, Kourtoglou 2011, Mitra 2010, Sanfelix-Haywood 2011, Egli 2010, Lee 2013, Walther 2012, Yu 1994, Lee 2014, Uematsu 2012, Zhang 2018, Lee 2016, Zhang 2016]
- Li+-treated bipolar patients; Homo sapiens [Csutora 2006]
- OT3; Pyrococcus horikoshii, Pyrococcus horikoshii OT-3 [Akutsu 2005]
- bifunctional phosphomannomutase/phosphoglucomutase; Pseudomonas aeruginosa [Regni 2006a, Regni 2006b]
- bovine; Bos taurus [Hirose 1976, Chiba 1976]
- ecotype Col-0; Arabidopsis thaliana [Malinova 2014]
- human; Homo sapiens [Fazi 1990, Accorsi 1989, King 1974]
- mung bean; Vigna radiata [Small 1979]
- overview prokaryotes and eukaryotes [Ray 1972a]
- pea; Pisum sativum [Galloway 1994, Galloway 1988, Small 1979]
- potato; Solanum tuberosum [Takamiya 1978]
- rabbit; Oryctolagus cuniculus [Ray 1972a, Scopes 1982, Ray 1992, Dai 1992, Lee 1992, Percival 1992, Ray 1991, Hirose 1971, Najjar 1962, Rhyu 1985b]
- spinach; Spinacia oleracea [Muehlbach 1978]
- subsp. lactis; Lactococcus lactis [Qian 1994]
- the organism lost the PGM gene, activity is catalyzed by phosphomannomutase, EC 5.4.2.8 and phospho-N-acetylglucosamine mutase, EC 5.4.2.3; no activity in Trypanosoma brucei [Bandini 2012]
- A0A0H3NJ17; Salmonella enterica subsp. enterica serovar Typhimurium, Salmonella enterica subsp. enterica serovar Typhimurium SL1344 [Paterson 2009]
- A0A2H5BEG8; Ganoderma lucidum, Ganoderma lucidum ACCC 53264 [Hu 2018]
- A8D008 (fragment); Sphingobium chungbukense, Sphingobium chungbukense DJ77 [Yoon 2008]
- algC (P26276); Pseudomonas aeruginosa [Naught 2003]
- At1g23190 (O49299), PGMP (Q9SCY0), At1g70730 (Q9SGC1) (At1g23190 (O49299): syncytia induced by nematode Heterodera schachtii; PGMP (Q9SCY0): syncytia induced by nematode Heterodera schachtii; At1g70730 (Q9SGC1): syncytia induced by nematode Heterodera schachtii); Arabidopsis thaliana [Siddique 2009]
- C6L2E2, C6L2F4 (C6L2E2: isozyme PGM-I; C6L2F4: isozyme PGM-II); Toxoplasma gondii, Toxoplasma gondii Beverley [Imada 2010]
- CC1G_00866 (A8N8Z1); Coprinopsis cinerea [Zhou 2018]
- P93804, P93805; Zea mays [Manjunath 1998]
- pgm (Q70X61) (isoform PGM-2, enzyme mRNA expression is mostly up-regulated in the first steps of the response to pollutant exposure and is xenobiotic-dependent); Crassostrea gigas [Tanguy 2006]
- pgm (Q8ZQW9) (serovar typhimurium); Salmonella enterica subsp. enterica serovar Typhimurium [Mehra-Chaudhary 2011]
- PGM1 (P36871); Homo sapiens [Bras 2018, Stiers 2017, Bae 2014, Muenks 2017]
- pgmA (I6Y2G3) (gene pgmA); Mycobacterium tuberculosis, Mycobacterium tuberculosis H37Rv [Chhabra 2012]
- pgmG (M1T754) (gene pgmG); Sphingomonas sanxanigenens, Sphingomonas sanxanigenens NX02 [Huang 2013]
- pmM (Q980S1); Saccharolobus solfataricus, Saccharolobus solfataricus P2 [Ray 2005]
- Q00G41; Lactococcus lactis [Neves 2006, Nogly 2012]
- Q4QCF1; Leishmania major [Waugh 2016]
- Q670S5; Trypanosoma cruzi [Penha 2009]
- Q8PGN7; Xanthomonas citri pv. citri, Xanthomonas citri pv. citri 306 [Goto 2016]

Reaction and mechanism:
- alpha-D-glucose 1-phosphate = D-glucose 6-phosphate (acid-base catalysis mechanism, key role for conformational change in its multistep reaction, which requires a dramatic 180 degree reorientation of the intermediate within the active site. Modeling shows that increased enzyme flexibility facilitates the reorientation of the reaction intermediate, coupling changes in structural dynamics with the unique catalytic mechanism of this enzyme); Pseudomonas aeruginosa [Lee 2014]
- alpha-D-glucose 1-phosphate = D-glucose 6-phosphate (acid-base catalysis mechanism, overview. His329 is appropriately positioned to abstract a proton from the O1/O6 hydroxyl of the phosphosugar substrates, and thus may serve as the general base in the reaction); Pseudomonas aeruginosa [Lee 2013]
- alpha-D-glucose 1-phosphate = D-glucose 6-phosphate (in the forward reaction a phosphate from the enzyme is transferred to C-6 of glucose 1-phosphate which results in a dephosphoenzyme intermediate. In the second step phosphate from the C-1 of glucose is transferred to the enzyme for its regeneration. The reverse reaction proceeds via a similar mechanism); Oryctolagus cuniculus [Najjar 1962]
- alpha-D-glucose 1-phosphate = D-glucose 6-phosphate (ping-pong mechanism); Komagataeibacter xylinus [Kvam 1997]
- alpha-D-glucose 1-phosphate = D-glucose 6-phosphate (reaction sequence); Oryctolagus cuniculus [Ray 1972a]

Natural substrates and products:
- Pgm3 functions as the major phosphoribomutase in vivo; Saccharomyces cerevisiae [Walther 2012]
- bifunctional enzyme with phosphoglucomutase and phosphomannomutase, EC 5.4.2.8, activities; Pseudomonas aeruginosa [Lee 2014]
- bifunctional enzyme with phosphoglucomutase and phosphomannomutase, EC 5.4.2.8, activities, the catalytic efficiency is about 15fold higher for glucose 1-phosphate than for mannose 1-phosphate; Sphingomonas sanxanigenens, Sphingomonas sanxanigenens NX02 [Huang 2013]
- bifunctional enzyme with phosphoglucomutase and phosphomannomutase, EC 5.4.2.8, activities. Strongly conserved residue His329 in the active site is critical for enzyme activity. His329 is appropriately positioned to abstract a proton from the O1/O6 hydroxyl of the phosphosugar substrates, and thus may serve as the general base in the reaction; Pseudomonas aeruginosa [Lee 2013]
- alpha-D-glucose 1-phosphate -> ? (degradation of lactose in lactic acid bacteria); Lactococcus lactis [Qian 1994]
- alpha-D-glucose 1-phosphate -> ? (degradation of sucrose in plants); Pisum sativum [Galloway 1994]
- alpha-D-glucose 1-phosphate -> ? (glucosylation of teichoic acid); Bacillus subtilis [Maino 1974b]
- alpha-D-glucose 1-phosphate -> ? (key enzyme in carbohydrate metabolism); Komagataeibacter xylinus [Kvam 1997]
- alpha-D-glucose 1-phosphate -> alpha-D-glucose 6-phosphate; Saccharomyces cerevisiae [Walther 2012]
- alpha-D-glucose 1-phosphate -> D-glucose 6-phosphate; Sphingomonas sanxanigenens, Sphingomonas sanxanigenens NX02, Ganoderma lucidum, Ganoderma lucidum ACCC 53264, Xanthomonas citri pv. citri, Xanthomonas citri pv. citri 306, Leishmania major, Homo sapiens, Coprinopsis cinerea, Saccharina japonica, Oryza sativa, Arabidopsis thaliana, Brucella melitensis, Brucella melitensis M5-90 [Huang 2013, Hu 2018, Goto 2016, Waugh 2016, Bras 2018, Stiers 2017, Zhou 2018, Zhang 2018, Lee 2016, Muenks 2017, Malinova 2014, Zhang 2016]
- alpha-D-glucose 1-phosphate <=> alpha-D-glucose 6-phosphate; Pseudomonas aeruginosa, Zea mays, Pisum sativum, Oryctolagus cuniculus [Regni 2000, Naught 2001, Popova 1998a, Naught 2003, Popova 1998b, Matasova 1999, Manjunath 1998, Chae 2000]
- alpha-D-glucose 1-phosphate <=> D-glucose 6-phosphate; Pseudomonas aeruginosa, Arabidopsis thaliana, Mycobacterium tuberculosis, Mycobacterium tuberculosis H37Rv, Homo sapiens [Lee 2013, Lee 2014, Uematsu 2012, Chhabra 2012, Bae 2014]
- alpha-D-glucose 1-phosphate <=> D-glucose 6-phosphate (it is unclear whether either glucose or mannose phosphate represents the cellular substrate for SsoPHM. The Km values for rSsoPHM toward glucose 6-phosphate and mannose 6-phosphate are in the low millimolar range, significantly higher than that expected for a physiological substrate. Since the protein encoded by sso0207 is the only identifiable phosphohexomutase in the Sulfolbus solfataricus P2 genome, SsoPHM provides the only recognizable avenue for interconverting glucose 6-phosphate and glucose 1-phosphate during glycogen synthesis and breakdown); Saccharolobus solfataricus, Saccharolobus solfataricus P2 [Ray 2005]
- alpha-D-mannose 1-phosphate -> D-mannose 6-phosphate; Saccharina japonica [Zhang 2018]
- D-glucose 6-phosphate <=> alpha-D-glucose 1-phosphate (it is unclear whether either glucose or mannose phosphate represents the cellular substrate for SsoPHM. The Km values for rSsoPHM toward glucose 6-phosphate and mannose 6-phosphate are in the low millimolar range, significantly higher than that expected for a physiological substrate. Since the protein encoded by sso0207 is the only identifiable phosphohexomutase in the Sulfolbus solfataricus P2 genome, SsoPHM provides the only recognizable avenue for interconverting glucose 6-phosphate and glucose 1-phosphate during glycogen synthesis and breakdown); Saccharolobus solfataricus, Saccharolobus solfataricus P2 [Ray 2005]
- Glucose 6-phosphate -> ? (glucosylation of teichoic acid); Bacillus subtilis [Maino 1974b]
- Glucose 6-phosphate -> ? (synthesis of glucose 1-phosphate for the formation of UDPglucose); Oryctolagus cuniculus [Najjar 1962]

Substrates and products:
- PGM from Clostridium thermocellum is a dual-specificity enzyme with phosphoglucomutase and phosphomannomutase activities; Acetivibrio thermocellus [Wang 2010]
- isozyme PGM2 also displays activities of phosphoribomutase and glucose 1,6-bisphosphate synthase; Homo sapiens [Fazi 1990, Accorsi 1989]
- no activity with alpha-D-ribose 5-phosphate; Saccharomyces cerevisiae, Saccharomyces cerevisiae EBY21-8 [Tiwari 2008]
- no substrate: alpha-D-mannose 1-phosphate, beta-D-glucose 1-phosphate; Lactococcus lactis [Neves 2006]
- phosphoglucomutases Pgm1, Pgm2, and Pgm3, EC 5.4.2.2, of Saccharomyces cerevisiae show ability to interconvert ribose-1-phosphate and ribose-5-phosphate. The purified proteins, studied in vitro with regard to their kinetic properties on glucose-1-phosphate and ribose-1-phosphate, are all active on both substrates with Pgm1 exhibiting only residual activity on ribose-1-phosphate. The Pgm2 and Pgm3 proteins have almost equal kinetic properties on ribose-1-phosphate, but Pgm2 has a 2000times higher preference for glucose-1-phosphate when compared to Pgm3; Saccharomyces cerevisiae [Walther 2012]
- 2-deoxyribose 1-phosphate -> 2-deoxyribose 5-phosphate; Thermococcus kodakarensis [Rashid 2004]
- 3-phospho-D-glyceric acid -> ? (no mutase activity); Thermococcus kodakarensis [Rashid 2004]
- alpha-D-glucose 1,6-bisphosphate + H2O -> alpha-D-glucose 6-phosphate + phosphate; Zea mays, Pisum sativum [Popova 1998a, Matasova 1999]
- alpha-D-glucose 1-phosphate -> alpha-D-glucose 6-phosphate; Pseudomonas aeruginosa, Pisum sativum, Oryctolagus cuniculus, Homo sapiens, Bacillus subtilis, Saccharomyces cerevisiae, Bos taurus, Spinacia oleracea, Solanum tuberosum, Cassia corymbosa, Lactococcus lactis, Saccharomyces cerevisiae EBY21-8, Aureobasidium pullulans, Aureobasidium pullulans Y68, Bombyx mori, Trypanosoma cruzi, Yersinia pestis, Yersinia pestis KIM5, Acetivibrio thermocellus, Toxoplasma gondii, Toxoplasma gondii Beverley, Fusarium oxysporum, Fusarium oxysporum F3, Giardia intestinalis, Salmonella enterica subsp. enterica serovar Typhimurium [Ye 1994, Galloway 1994, Lee 1992, Fazi 1990, Accorsi 1989, Galloway 1988, Hirose 1971, Maino 1974a, Maino 1974b, Najjar 1962, Hirose 1976, Chiba 1976, Muehlbach 1978, Takamiya 1978, Small 1979, Joshi 1982, Qian 1994, Regni 2006b, Tiwari 2008, de Jongh 2008, Duan 2008, Staykova 2008, Penha 2009, Felek 2010, Wang 2010]
- alpha-D-glucose 1-phosphate -> alpha-D-glucose 6-phosphate; further papers [Imada 2010, Kourtoglou 2011, Mitra 2010, Mehra-Chaudhary 2011]
- alpha-D-glucose 1-phosphate -> alpha-D-glucose 6-phosphate (SP-1 shows preference for glucose-1-phosphate rather than mannose-1-phosphate); Sphingobium chungbukense, Sphingobium chungbukense DJ77 [Yoon 2008]
- alpha-D-glucose 1-phosphate -> alpha-D-glucose 6-phosphate (the beta-form is inactive); Oryctolagus cuniculus, Komagataeibacter xylinus [Najjar 1962, Kvam 1997]
- alpha-D-glucose 1-phosphate -> alpha-D-glucose 6-phosphate (the forward reaction is faster than the reverse reaction); Oryctolagus cuniculus [Ray 1972a]
- alpha-D-glucose 1-phosphate -> D-glucose 6-phosphate; Pisum sativum, Homo sapiens, Saccharomyces cerevisiae, Solanum tuberosum, Cassia corymbosa, Komagataeibacter xylinus, Zea mays [Galloway 1994, Fazi 1990, Accorsi 1989, Daugherty 1975, Takamiya 1978, Small 1979, Kvam 1997, Popova 1998a, Matasova 1999]
- alpha-D-glucose 1-phosphate <=> alpha-D-glucose 6-phosphate; Salmonella enterica subsp. enterica serovar Typhimurium, Salmonella enterica subsp. enterica serovar Typhimurium SL1344, Lacticaseibacillus casei, Arabidopsis thaliana, Arabidopsis thaliana ecotypes Columbia, Landsberg erecta, and Cvi [Paterson 2009, Sanfelix-Haywood 2011, Egli 2010]
- alpha-D-glucose 1-phosphate <=> alpha-D-glucose 6-phosphate (enzyme is highly specific for substrate and product); Lactococcus lactis [Neves 2006]
- alpha-D-glucose 1-phosphate <=> D-glucose 6-phosphate (the enzyme also catalyzes the interconversion of alpha-D-mannose 1-phosphate and D-mannose 6-phosphate); Saccharolobus solfataricus, Saccharolobus solfataricus P2 [Ray 2005]
- alpha-D-glucose 6-phosphate <=> alpha-D-glucose 1-phosphate (23% of the activity with alpha-D-glucose 1-phosphate); Lactococcus lactis [Neves 2006]
- alpha-D-mannose 1-phosphate -> alpha-D-mannose 6-phosphate; Acetivibrio thermocellus [Wang 2010]
- alpha-D-mannose 1-phosphate -> D-mannose-6-phosphate (SP-1 shows preference for glucose-1-phosphate rather than mannose-1-phosphate); Sphingobium chungbukense, Sphingobium chungbukense DJ77 [Yoon 2008]
- alpha-D-mannose 1-phosphate <=> alpha-D-mannose 6-phosphate; Pseudomonas aeruginosa, Zea mays [Regni 2000, Naught 2001, Popova 1998a, Naught 2003, Popova 1998b]
- alpha-D-mannose-1-phosphate <=> D-mannose-6-phosphate; Pseudomonas aeruginosa [Liu 2004]
- D-fructose-1-phosphate -> D-fructose-6-phosphate (no mutase activity); Thermococcus kodakarensis [Rashid 2004]
- D-glucosamine-1-phosphate -> D-glucosamine-6-phosphate (low enzyme activity); Thermococcus kodakarensis [Rashid 2004]
- D-glucose 1,6-diphosphate -> ?; Fusarium oxysporum, Fusarium oxysporum F3 [Kourtoglou 2011]
- D-glucose 1-phosphate + D-fructose 1,6-diphosphate -> D-glucose 1,6-diphosphate + D-fructose 1-phosphate + D-fructose 6-phosphate (synthesis of glucose 1,6-diphosphate is an additional activity; product: synthesis of glucose 1,6-diphosphate is an additional activity); Bos taurus [Hirose 1976]
- D-glucose 6-phosphate <=> alpha-D-glucose 1-phosphate (the enzyme also catalyzes the interconversion of alpha-D-mannose 1-phosphate and D-mannose 6-phosphate. No activity toward glucosamine 6-phosphate or N-acetylglucosamine 6-phosphate); Saccharolobus solfataricus, Saccharolobus solfataricus P2 [Ray 2005]
- D-glucose-1-phosphate -> D-glucose-6-phosphate; Pseudomonas aeruginosa [Ye 1994]
- D-glucose-1-phosphate -> D-glucose-6-phosphate (bifunctional enzyme); Thermococcus kodakarensis [Rashid 2004]
- D-glucose-1-phosphate -> glucose-6-phosphate; Streptococcus iniae, Streptococcus iniae K288 [Buchanan 2005]
- D-glucose-1-phosphate <=> D-glucose-6-phosphate; Pseudomonas aeruginosa, Pyrococcus horikoshii, Pyrococcus horikoshii OT-3 [Liu 2004, Akutsu 2005]
- D-Mannose 1-phosphate -> D-Mannose 6-phosphate; Zea mays [Popova 1998a]
- D-mannose-1-phosphate -> D-mannose-6-phosphate (bifunctional enzyme); Thermococcus kodakarensis [Rashid 2004]
- D-mannose-1-phosphate <=> D-mannose-6-phosphate; Pyrococcus horikoshii, Pyrococcus horikoshii OT-3 [Akutsu 2005]
- Glucose 1-phosphate + 1,3-bisphosphoglycerate -> Glucose 1,6-diphosphate + glycerate 3-phosphate (synthesis of glucose 1,6-diphosphate is an additional activity; product: synthesis of glucose 1,6-diphosphate is an additional activity); Bos taurus [Hirose 1976]

References:
[Ray 1972a] Ray, W.J.; Peck, E.J. Phosphomutases (1972), The Enzymes, 3rd Ed. (Boyer, P. D. , ed. ), 6, 407-477.
[Scopes 1982] Scopes, R.K.; Stoter, A. Purification of all glycolytic enzymes from one muscle extract (1982), Methods Enzymol., 90, 479-490.
[Ray 1992] Ray, W.J. Effect of polyethylene glycol-400 at low concentrations on long-term growth of muscle phosphoglucomutase crystals from concentrated salt solutions (1992), Proteins, 14, 300-308.
[Dai 1992] Dai, J.B.; Liu, Y.; Ray, W.J.; Konno, M. The crystal structure of muscle phosphoglucomutase refined at 2.7-angstrom resolution (1992), J. Biol. Chem., 267, 6322-6337.
[Ortner 1997a] Ortner, S.; Kroschewski, H.; Binder, M.; Clark, C.G.; Scheiner, O.; Wiedermann, G.; Duchene, M. Molecular cloning and biochemical characterization of hexokinases and phosphoglucomutases from Entamoeba histolytica and Entamoeba dispar (1997), Arch. Med. Res., 28, S81-S82.
[Ortner 1997b] Ortner, S.; Binder, M.; Scheiner, O.; Wiedermann, G.; Duchene, M. Molecular and biochemical characterization of phosphoglucomutase from Entamoeba histolytica and Entamoeba dispar (1997), Mol. Biochem. Parasitol., 90, 121-129.
[Ye 1994] Ye, R.W.; Zielinski, N.A.; Chakrabarty, A.M. Purification and characterization of phosphomannomutase/phosphoglucomutase from Pseudomonas aeruginosa involved in biosynthesis of both alginate and lipopolysaccharide (1994), J. Bacteriol., 176, 4851-4877.
[Galloway 1994] Galloway, C.M.; Dugger, W.M. Purification and characterization of phosphoglucomutase from peas (1994), Physiol. Plant., 92, 479-486.
[Lee 1992] Lee, Y.S.; Marks, A.R.; Gureckas, N.; Lacro, R.; Nadal-Ginard, B.; Kim, D.H. Purification, characterization, and molecular cloning of a 60-kDa phosphoprotein in rabbit skeletal sarcoplasmic reticulum which is an isoform of phosphoglucomutase (1992), J. Biol. Chem., 267, 21080-21088.
[Percival 1992] Percival, M.D.; Withers, S.G. 19F NMR investigations of the catalytic mechanism of phosphoglucomutase using fluorinated substrates and inhibitors (1992), Biochemistry, 31, 505-512.
[Ray 1991] Ray, W.J.; Puvathingal, J.M.; Liu, Y. Formation of substrate and transition-state analogue complexes in crystals of phosphoglucomutase after removing the crystallization salt (1991), Biochemistry, 30, 6875-6885.
[Ray 1990] Ray, W.J.; Puvathingal, J.M. Characterization of a vanadate-based transition-state-analogue complex of phosphoglucomutase by kinetic and equilibrium binding studies. Mechanistic implications (1990), Biochemistry, 29, 2790-2801.
[Percival 1990] Percival, M.D.; Doherty, K.; Gresser, M.J. Inhibition of phosphoglucomutase by vanadate (1990), Biochemistry, 29, 2764-2769.
[Fazi 1990] Fazi, A.; Piacentini, M.P.; Piatti, E.; Accorsi, A. Purification and partial characterization of the phosphoglucomutase isozymes from human placenta (1990), Prep. Biochem., 20, 219-240.
[Accorsi 1989] Accorsi, A.; Piatti, E.; Piacentini, M.P.; Gini, S.; Fazi, A. Isoenzymes of phosphoglucomutase from human blood cells: isolation and kinetic properties (1989), Prep. Biochem., 19, 251-271.
[Galloway 1988] Galloway, C.M.; Dugger, W.M.; Böack, C.C. Fructose 2,6-bisphosphate inhibition of phosphoglucomutase (1988), Plant Physiol., 88, 980-982.
[Hirose 1971] Hirose, M.; Sugimoto, E.; Chiba, H. Studies on crystalline yeast phosphoglucomutase: fundamental properties and chemical modifications (1971), Biochim. Biophys. Acta, 250, 514-521.
[Maino 1974a] Maino, V.C.; Young, F.E. Regulation of glucosylation of teichoic acid. II. Partial characterization of phosphoglucomutase in Bacillus subtilis 168 (1974), J. Biol. Chem., 249, 5176-5181.
[Maino 1974b] Maino, V.C.; Young, F.E. Regulation of glucosylation of teichoic acid. I. Isolation of phosphoglucomutase in Bacillus subtilis 168 (1974), J. Biol. Chem., 249, 5169-5175.
[Najjar 1962] Najjar, V.A Phosphoglucomutase (1962), The Enzymes, 2nd Ed (Boyer, P. D. , Lardy, H. , Myrbäck, K. , eds. ), 6, 161-178.
[King 1974] King, J. Phosphoglucomutase (1974), Methods Enzym. Anal. , 3rd Ed. (Bergmeyer, H. U. , ed. ), 1, 826-829.
[Daugherty 1975] Daugherty, J.P.; Kraemer, W.F.; Joshi, J.G. Purification and properties of phosphoglucomutase from Fleischmann's yeast (1975), Eur. J. Biochem., 57, 115-126.
[Hirose 1976] Hirose, M.; Ueda, M.; Chiba, H. Multifunctional properties of beef liver phosphoglucomutase (1976), Agric. Biol. Chem., 40, 2433-2439.
[Chiba 1976] Chiba, H.; Ueda, M.; Hirose, M. Purification and properties of beef liver phosphoglucomutase (1976), Agric. Biol. Chem., 40, 2423-2431.
[Muehlbach 1978] Muehlbach, H.; Schnarrenberger, C. Properties and intracellular distribution of two phosphoglucomutases from spinach leaves (1978), Planta, 141, 65-70.
[Takamiya 1978] Takamiya, S.; Fukui, T. Phosphoglucomutase from potato tubers. Chemical and catalytical properties (1978), J. Biochem., 84, 569-574.
[Small 1979] Small, D.M.; Matheson, N.K. Phosphomannomutase and phosphoglucomutase in developing Cassia corymbosa seeds (1979), Phytochemistry, 18, 1147-1150.
[Joshi 1982] Joshi, J.G. Phosphoglucomutase from yeast (1982), Methods Enzymol., 89, 599-605.
[Rhyu 1985a] Rhyu, G.I.; Ray, W.J.; Markley, J.L. Multinuclear magnetic resonance studies of metal ion binding sites of phosphoglucomutases (1985), Biochemistry, 24, 2536-2541.
[Ray 1972b] Ray, W.J.; Multani, J.S. Characterization of the metal binding site of phosphoglucomutase by spectral studies of its cobalt(II) and nickel(II) complexes (1972), Biochemistry, 11, 2805-2812.
[Rhyu 1985b] Rhyu, G.I.; Ray, W.J.; Markley, J.L. Active-site serine phosphate and histidine residues of phosphoglucomutase: pH titration studies monitored by 1H and 31P NMR spectroscopy (1985), Biochemistry, 24, 4746-4753.
[Kvam 1997] Kvam, C.; Olsvik, E.S.; McKinley-McKee, J.; Saether, O. Studies on recombinant Acetobacter xylinum alpha-phosphoglucomutase (1997), Biochem. J., 326, 197-203.
[Qian 1994] Qian, N.; Stanley, G.A.; Hahn-Hägerdal, B.; Radström, P. Purification and characterization of two phosphoglucomutases from Lactococcus lactis subsp. lactis and their regulation in maltose- and glucose-utilizing cells (1994), J. Bacteriol., 176, 5304-5311.
[Regni 2000] Regni, C.A.; Tipton, P.A.; Beamer, L.J. Crystallization and initial crystallographic analysis of phosphomannomutase/phosphoglucomutase from Pseudomonas aeruginosa (2000), Acta Crystallogr. Sect. D, 56, 761-762.
[Naught 2001] Naught, L.E.; Tipton, P.A. Kinetic mechanism and pH dependence of the kinetic parameters of Pseudomonas aeruginosa phosphomannomutase/phosphoglucomutase (2001), Arch. Biochem. Biophys., 396, 111-118.
[Popova 1998a] Popova, T.N.; Matasova, L.V.; Lapot'ko, A.A. Purification, separation and characterization of phosphoglucomutase and phosphomannomutase from maize leaves (1998), Biochem. Mol. Biol. Int., 46, 461-470.
[Naught 2003] Naught, L.E.; Regni, C.; Beamer, L.J.; Tipton, P.A. Roles of active site residues in Pseudomonas aeruginosa phosphomannomutase/phosphoglucomutase (2003), Biochemistry, 42, 9946-9951.
[Popova 1998b] Popova, T.N.; Matasova, L.V.; Lapot'ko, A.A. Purification and some catalytic properties of phosphoglucomutase from maize leaves (1998), Biochemistry (Moscow), 63, 697-701.
[Matasova 1999] Matasova, L.V.; Popova, T.N. Catalytic properties of phosphoglucomutase from pea chloroplasts (1999), Biochemistry (Moscow), 64, 774-779.
[Manjunath 1998] Manjunath, S.; Lee, C.H.; VanWinkle, P.; Bailey-Serres, J. Molecular and biochemical characterization of cytosolic phosphoglucomutase in maize. Expression during development and in response to oxygen deprivation (1998), Plant Physiol., 117, 997-1006.
[Chae 2000] Chae, Y.K.; Markley, J.L. Functional recombinant rabbit muscle phosphoglucomutase from Escherichia coli (2000), Protein Expr. Purif., 20, 124-127.
[Liu 2004] Liu, H.Y.; Wang, Z.; Regni, C.; Zou, X.; Tipton, P.A. Detailed kinetic studies of an aggregating inhibitor; inhibition of phosphomannomutase/phosphoglucomutase by disperse blue 56 (2004), Biochemistry, 43, 8662-8669.
[Buchanan 2005] Buchanan, J.T.; Stannard, J.A. Streptococcus iniae phosphoglucomutase is a virulence factor and a target for vaccine developement (2005), Infect. Immun., 73, 6935 - 6944.
[Rashid 2004] Rashid, N.; Kanai, T.; Atomi, H.; Imanaka, T. Among multiple phosphomannomutase gene orthologues, only one gene encodes a protein with phosphoglucomutase and phosphomannomutase activities in Thermococcus kodakaraensis (2004), J. Bacteriol., 186, 6070-6076.
[Akutsu 2005] Akutsu, J.; Zhang, Z.; Tsujimura, M.; Sasaki, M.; Yohda, M.; Kawarabayasi, Y. Characterization of a thermostable enzyme with phosphomannomutase/phosphoglucomutase activities from the hyperthermophilic archaeon Pyrococcus horikoshii OT3 (2005), J. Biochem., 138, 159-166.
[Regni 2006a] Regni, C.; Shackelford, G.S.; Beamer, L.J. Complexes of the enzyme phosphomannomutase/phosphoglucomutase with a slow substrate and an inhibitor (2006), Acta Crystallogr. Sect. F, F62, 722-726.
[Howard 2006] Howard, S.C.; Deminoff, S.J.; Herman, P.K. Increased phosphoglucomutase activity suppresses the galactose growth defect associated with elevated levels of Ras signaling in S. cerevisiae (2006), Curr. Genet., 49, 1-6.
[Tanguy 2006] Tanguy, A.; Boutet, I.; Boudry, P.; Degremont, L.; Laroche, J.; Moraga, D. Molecular identification and expression of the phosphoglucomutase (PGM) gene from the Pacific oyster Crassostrea gigas (2006), Gene, 382, 20-27.
[Csutora 2006] Csutora, P.; Karsai, A.; Nagy, T.; Vas, B.; Kovacs, G.L.; Rideg, O.; Bogner, P.; Miseta, A. Lithium induces phosphoglucomutase activity in various tissues of rats and in bipolar patients (2006), Int. J. Neuropsychopharmacol., 9, 613-619.
[Ray 2005] Ray, W.K.; Keith, S.M.; DeSantis, A.M.; Hunt, J.P.; Larson, T.J.; Helm, R.F.; Kennelly, P.J. A phosphohexomutase from the archaeon Sulfolobus solfataricus is covalently modified by phosphorylation on serine (2005), J. Bacteriol., 187, 4270-4275.
[Regni 2006b] Regni, C.; Schramm, A.M.; Beamer, L.J. The reaction of phosphohexomutase from Pseudomonas aeruginosa: structural insights into a simple processive enzyme (2006), J. Biol. Chem., 281, 15564-15571.
[Neves 2006] Neves, A.R.; Pool, W.A.; Castro, R.; Mingote, A.; Santos, F.; Kok, J.; Kuipers, O.P.; Santos, H. The alpha-phosphoglucomutase of Lactococcus lactis is unrelated to the alpha-D-phosphohexomutase superfamily and is encoded by the essential gene pgmH (2006), J. Biol. Chem., 281, 36864-36873.
[Tiwari 2008] Tiwari, A.; Bhat, J.P. Molecular characterization reveals that YMR278w encoded protein is environmental stress response homologue of Saccharomyces cerevisiae PGM2 (2008), Biochem. Biophys. Res. Commun., 366, 340-345.
[de Jongh 2008] de Jongh, W.A.; Bro, C.; Ostergaard, S.; Regenberg, B.; Olsson, L.; Nielsen, J. The roles of galactitol, galactose-1-phosphate, and phosphoglucomutase in galactose-induced toxicity in Saccharomyces cerevisiae (2008), Biotechnol. Bioeng., 101, 317-326.
[Duan 2008] Duan, X.; Chi, Z.; Wang, L.; Wang, X. Influence of different sugars on pullulan production and activities of alpha-phosphoglucose mutase, UDPG-pyrophosphorylase and glucosyltransferase involved in pullulan synthesis in Aureobasidium pullulans Y68 (2008), Carbohydr. Polym., 73, 587-593.
[Yoon 2008] Yoon, S.; Park, S.; Kim, Y.; Shin, M.; Chong, C.; Choi, J. Cloning and characterization of phosphoglucomutase and phosphomannomutase derived from Sphingomonas chungbukensis DJ77 (2008), J. Biochem., 144, 507-512.
[Staykova 2008] Staykova, T. Genetically-determined polymorphism of nonspecific esterases and phosphoglucomutase in eight introduced breeds of the silkworm, Bombyx mori, raised in Bulgaria (2008), J. Insect Sci., 8, 18.
[Siddique 2009] Siddique, S.; Endres, S.; Atkins, J.M.; Szakasits, D.; Wieczorek, K.; Hofmann, J.; Blaukopf, C.; Urwin, P.E.; Tenhaken, R.; Grundler, F.M.; Kreil, D.P.; Bohlmann, H. Myo-inositol oxygenase genes are involved in the development of syncytia induced by Heterodera schachtii in Arabidopsis roots (2009), New Phytol., 184, 457-472.
[Penha 2009] Penha, L.L.; SantAnna, C.B.; Mendonca-Previato, L.; Cunha-e-Silva, N.L.; Previato, J.O.; Lima, A.P. Sorting of phosphoglucomutase to glycosomes in Trypanosoma cruzi is mediated by an internal domain (2009), Glycobiology, 19, 1462-1472.
[Felek 2010] Felek, S.; Muszynski, A.; Carlson, R.W.; Tsang, T.M.; Hinnebusch, B.J.; Krukonis, E.S. Phosphoglucomutase of Yersinia pestis is required for autoaggregation and polymyxin B resistance (2010), Infect. Immun., 78, 1163-1175.
[Liaw 2010] Liaw, S.J.; Lee, Y.L.; Hsueh, P.R. Multidrug resistance in clinical isolates of Stenotrophomonas maltophilia: roles of integrons, efflux pumps, phosphoglucomutase (SpgM), and melanin and biofilm formation (2010), Int. J. Antimicrob. Agents, 35, 126-130.
[Wang 2010] Wang, Y.; Zhang, Y.H. A highly active phosphoglucomutase from Clostridium thermocellum: cloning, purification, characterization and enhanced thermostability (2010), J. Appl. Microbiol., 108, 39-46.
[Paterson 2009] Paterson, G.K.; Cone, D.B.; Peters, S.E.; Maskell, D.J. The enzyme phosphoglucomutase (Pgm) is required by Salmonella enterica serovar Typhimurium for O-antigen production, resistance to antimicrobial peptides and in vivo fitness (2009), Microbiology, 155, 3403-3410.
[Imada 2010] Imada, M.; Kawashima, S.; Kanehisa, M.; Takeuchi, T.; Asai, T. Characterization of alpha-phosphoglucomutase isozymes from Toxoplasma gondii (2010), Parasitol. Int., 59, 206-210.
[Kourtoglou 2011] Kourtoglou, E.; Anasontzis, G.; Mamma, D.; Topakas, E.; Hatzinikolaou, D.; Christakopoulos, P. Constitutive expression, purification and characterization of a phosphoglucomutase from Fusarium oxysporum (2011), Enzyme Microb. Technol., 48, 217-224.
[Mitra 2010] Mitra, S.; Cui, J.; Robbins, P.W.; Samuelson, J. A deeply divergent phosphoglucomutase (PGM) of Giardia lamblia has both PGM and phosphomannomutase activities (2010), Glycobiology, 20, 1233-1240.
[Sanfelix-Haywood 2011] Sanfelix-Haywood, N.; Coll-Marques, J.M.; Yebra, M.J. Role of alpha-phosphoglucomutase and phosphoglucose isomerase activities at the branching point between sugar catabolism and anabolism in Lactobacillus casei (2011), J. Appl. Microbiol., 111, 433-442.
[Egli 2010] Egli, B.; Koelling, K.; Koehler, C.; Zeeman, S.C.; Streb, S. Loss of cytosolic phosphoglucomutase compromises gametophyte development in Arabidopsis (2010), Plant Physiol., 154, 1659-1671.
[Mehra-Chaudhary 2011] Mehra-Chaudhary, R.; Mick, J.; Tanner, J.J.; Henzl, M.T.; Beamer, L.J. Crystal structure of a bacterial phosphoglucomutase, an enzyme involved in the virulence of multiple human pathogens (2011), Proteins, 79, 1215-1229.
[Nogly 2012] Nogly, P.; Castro, R.; de Rosa, M.; Neves, A.R.; Santos, H.; Archer, M. Production and crystallization of alpha-phosphoglucomutase from Lactococcus lactis (2012), Acta Crystallogr. Sect. F, 68, 1113-1115.
[Huang 2013] Huang, H.; Li, X.; Wu, M.; Wang, S.; Li, G.; Ma, T. Cloning, expression and characterization of a phosphoglucomutase/phosphomannomutase from sphingan-producing Sphingomonas sanxanigenens (2013), Biotechnol. Lett., 35, 1265-1270.
[Lee 2013] Lee, Y.; Mehra-Chaudhary, R.; Furdui, C.; Beamer, L.J. Identification of an essential active-site residue in the alpha-D-phosphohexomutase enzyme superfamily (2013), FEBS J., 280, 2622-2632.
[Walther 2012] Walther, T.; Baylac, A.; Alkim, C.; Vax, A.; Cordier, H.; Francois, J.M. The PGM3 gene encodes the major phosphoribomutase in the yeast Saccharomyces cerevisiae (2012), FEBS Lett., 586, 4114-4118.
[Yu 1994] Yu, J.P.; Ladapo, J.; Whitman, W.B. Pathway of glycogen metabolism in Methanococcus maripaludis (1994), J. Bacteriol., 176, 325-332.
[Lee 2014] Lee, Y.; Villar, M.T.; Artigues, A.; Beamer, L.J. Promotion of enzyme flexibility by dephosphorylation and coupling to the catalytic mechanism of a phosphohexomutase (2014), J. Biol. Chem., 289, 4674-4682.
[Uematsu 2012] Uematsu, K.; Suzuki, N.; Iwamae, T.; Inui, M.; Yukawa, H. Expression of Arabidopsis plastidial phosphoglucomutase in tobacco stimulates photosynthetic carbon flow into starch synthesis (2012), J. Plant Physiol., 169, 1454-1462.
[Bandini 2012] Bandini, G.; Marino, K.; Guether, M.L.; Wernimont, A.K.; Kuettel, S.; Qiu, W.; Afzal, S.; Kelner, A.; Hui, R.; Ferguson, M.A. Phosphoglucomutase is absent in Trypanosoma brucei and redundantly substituted by phosphomannomutase and phospho-N-acetylglucosamine mutase (2012), Mol. Microbiol., 85, 513-534.
[Chhabra 2012] Chhabra, G.; Mathur, D.; Dixit, A.; Garg, L.C. Heterologous expression and biochemical characterization of recombinant alpha phosphoglucomutase from Mycobacterium tuberculosis H37Rv (2012), Protein Expr. Purif., 85, 117-124.
[Hu 2018] Hu, Y.; Li, M.; Wang, S.; Yue, S.; Shi, L.; Ren, A.; Zhao, M. Ganoderma lucidum phosphoglucomutase is required for hyphal growth, polysaccharide production, and cell wall integrity (2018), Appl. Microbiol. Biotechnol., 102, 1911-1922 .
[Goto 2016] Goto, L.; Vessoni Alexandrino, A.; Malvessi Pereira, C.; Silva Martins, C.; D'Muniz Pereira, H.; Brandao-Neto, J.; Marques Novo-Mansur, M. Structural and functional characterization of the phosphoglucomutase from Xanthomonas citri subsp. citri (2016), Biochim. Biophys. Acta, 1864, 1658-1666 .
[Waugh 2016] Waugh, B.; Sen, U.; Banerjee, R. Crystal structure of phosphoglucomutase from Leishmania major at 3.5 A resolution (2016), Biochimie, 121, 102-111 .
[Bras 2018] Bras, N.F.; Fernandes, P.A.; Ramos, M.J.; Schwartz, S.D. Mechanistic insights on human phosphoglucomutase revealed by transition path sampling and molecular dynamics calculations (2018), Chemistry, 24, 1978-1987 .
[Stiers 2017] Stiers, K.M.; Graham, A.C.; Kain, B.N.; Beamer, L.J. Asp263 missense variants perturb the active site of human phosphoglucomutase 1 (2017), FEBS J., 284, 937-947 .
[Bae 2014] Bae, E.; Kim, H.E.; Koh, E.; Kim, K.S. Phosphoglucomutase1 is necessary for sustained cell growth under repetitive glucose depletion (2014), FEBS Lett., 588, 3074-3080 .
[Zhou 2018] Zhou, J.; Bai, Y.; Dai, R.; Guo, X.; Liu, Z.H.; Yuan, S. Improved polysaccharide production by homologous co-overexpression of phosphoglucomutase and UDP glucose pyrophosphorylase genes in the mushroom Coprinopsis cinerea (2018), J. Agric. Food Chem., 66, 4702-4709 .
[Zhang 2018] Zhang, P.; Shao, Z.; Li, L.; Liu, S.; Yao, J.; Duan, D. Molecular characterisation and biochemical properties of phosphomannomutase/phosphoglucomutase (PMM/PGM) in the brown seaweed Saccharina japonica (2018), J. Appl. Phycol., 30, 2687-2696 .
[Lee 2016] Lee, S.K.; Eom, J.S.; Hwang, S.K.; Shin, D.; An, G.; Okita, T.W.; Jeon, J.S. Plastidic phosphoglucomutase and ADP-glucose pyrophosphorylase mutants impair starch synthesis in rice pollen grains and cause male sterility (2016), J. Exp. Bot., 67, 5557-5569 .
[Muenks 2017] Muenks, A.G.; Stiers, K.M.; Beamer, L.J. Sequence-structure relationships, expression profiles, and disease-associated mutations in the paralogs of phosphoglucomutase 1 (2017), PLoS ONE, 12, e0183563 .
[Malinova 2014] Malinova, I.; Kunz, H.H.; Alseekh, S.; Herbst, K.; Fernie, A.R.; Gierth, M.; Fettke, J. Reduction of the cytosolic phosphoglucomutase in Arabidopsis reveals impact on plant growth, seed and root development, and carbohydrate partitioning (2014), PLoS ONE, 9, e112468 .
[Zhang 2016] Zhang, Y.; Li, T.; Zhang, J.; Li, Z.; Zhang, Y.; Wang, Z.; Feng, H.; Wang, Y.; Chen, C.; Zhang, H. The Brucella melitensis M5-90 phosphoglucomutase (PGM) mutant is attenuated and confers protection against wild-type challenge in BALB/c mice (2016), World J. Microbiol. Biotechnol., 32, 58 .